PHYB activation tagged suppressor 1
KEGG ortholog K15639
Symbol: CYP734A1, BAS1
EC: 1.14.-.-

Reactions catalysed:
- Castasterone <=> 26-Hydroxycastasterone (R09761)
- Brassinolide <=> 26-Hydroxybrassinolide (R09762)

Pathways:
- Brassinosteroid biosynthesis (map00905)
- Biosynthesis of secondary metabolites (map01110)

Functional classification:
- KEGG Orthology (KO) > Brite Hierarchies > Protein families: metabolism > Cytochrome P450
- Cytochrome P450 > Cytochrome P450, plant type > CYP734 family

Genes in model organisms:
- Arabidopsis thaliana (thale cress): BAS1
- Oryza sativa japonica (Japanese rice): CYP734A6, CYP734A4, CYP734A5, CYP734A2

References:
- Turk EM et al. BAS1 and SOB7 act redundantly to modulate Arabidopsis photomorphogenesis via unique brassinosteroid inactivation mechanisms. Plant J 42:23-34 (2005) doi:10.1111/j.1365-313X.2005.02358.x
- Turk EM et al. CYP72B1 inactivates brassinosteroid hormones: an intersection between photomorphogenesis and plant steroid signal transduction. Plant Physiol 133:1643-53 (2003) doi:10.1104/pp.103.030882
